SEW2871
Rattus norvegicus, Comparative Toxicogenomics Database, MeSH C503964

Interactions in context:
- SEW2871 binds to and results in increased activity of S1PR1 protein (PMID 20844107)
